MNXR160433: Phosphatidyl cholinephospho lipaseC(C18:1,C18:2)

Reaction: Diacylglycerol(plasmodium,C18:1,C18:2) + phosphocholine = Phosphatidyl choline(plasmodium,C18:1,C18:2) + H2O
Not balanced or not checked.
Compounds:
- Diacylglycerol(plasmodium,C18:1,C18:2) (MNXM1092776; biggM:dag_pf_18_1_18_2)
- phosphocholine (MNXM229; chebi:295975), C5H13NO4P, charge -1, SMILES C[N+](C)(C)CCOP(=O)([O-])[O-]
- Phosphatidyl choline(plasmodium,C18:1,C18:2) (MNXM1093831; biggM:pchol_pf_18_1_18_2)
- H2O (WATER; mnx:WATER), H2O, charge 0, SMILES [H]O[H]

The same reaction in each source database:
- BiGG PCPLC_18_1_18_2 (Phosphatidyl cholinephospho lipaseC(C18:1,C18:2)): H+ + Choline phosphate C5H13NO4P + Diacylglycerol(plasmodium,C18:1,C18:2) = H2O H2O + Phosphatidyl choline(plasmodium,C18:1,C18:2)
